plastoquinol--plastocyanin reductase
Rhea reaction RHEA:22148

Enzyme classification: EC 7.1.1.6, plastoquinol--plastocyanin reductase
Equation: 2 oxidized [plastocyanin] + a plastoquinol + 2 H(+)(in) = 2 reduced [plastocyanin] + a plastoquinone + 4 H(+)(out)
Left side:
- 2 x oxidized [plastocyanin]: GENERIC:10040; reactive part Cu(2+) (CHEBI:29036)
- 2 x H(+) [hydron] (inside): CHEBI:15378; formula H, charge 1; SMILES [H+]
- a plastoquinol: POLYMER:9561; formula C8H10O2(C5H8)n, charge (0)(0)n; polymer of CHEBI:62192
Right side:
- 2 x reduced [plastocyanin]: GENERIC:10039; reactive part Cu(+) (CHEBI:49552)
- a plastoquinone: POLYMER:9562; formula C8H8O2(C5H8)n, charge (0)(0)n; polymer of CHEBI:17757
- 4 x H(+) [hydron] (outside): CHEBI:15378; formula H, charge 1; SMILES [H+]
Status: approved, transport across a membrane, chemically balanced.
Gene Ontology function: GO:0009496 plastoquinol--plastocyanin reductase activity
Cross-references: MetaCyc PLASTOQUINOL--PLASTOCYANIN-REDUCTASE-RXN; KEGG R03817

Enzymes curated in Swiss-Prot (55 proteins, 49 organisms):
- Arabidopsis thaliana (Mouse-ear cress): petC, Cytochrome b6-f complex iron-sulfur subunit, chloroplastic (Q9ZR03)
- Bigelowiella natans (Pedinomonas minutissima) (Chlorarachnion sp. (strain CCMP621)): petC, Cytochrome b6-f complex iron-sulfur subunit, chloroplastic (Q7XYM4)
- Chlamydomonas reinhardtii (Chlamydomonas smithii): petC, Cytochrome b6-f complex iron-sulfur subunit, chloroplastic (P49728)
- Chlorobaculum tepidum (strain ATCC 49652 / DSM 12025 / NBRC 103806 / TLS) (Chlorobium tepidum): petC, Cytochrome b6-f complex iron-sulfur subunit (Q9F722)
- Chlorobaculum thiosulfatiphilum (Chlorobium limicola f.sp. thiosulfatophilum): petC, Cytochrome b6-f complex iron-sulfur subunit (Q46136)
- Cyanophora paradoxa: petC-2, Cytochrome b6-f complex iron-sulfur subunit 2, cyanelle (Q5CC92); petC-1, Cytochrome b6-f complex iron-sulfur subunit 1, cyanelle (Q5CC93)
- Cyanothece sp. (strain PCC 7425 / ATCC 29141): petC, Cytochrome b6-f complex iron-sulfur subunit (B8HNR1; by sequence model)
- Desmonostoc sp. (strain PCC 7906) (Nostoc sp. (strain PCC 7906)): petC, Cytochrome b6-f complex iron-sulfur subunit (P14698; by sequence model)
- Fritillaria agrestis (Stinkbells): petC, Cytochrome b6-f complex iron-sulfur subunit, chloroplastic (O49078)
- Gloeobacter violaceus (strain ATCC 29082 / PCC 7421): petC, Cytochrome b6-f complex iron-sulfur subunit (Q7NCE1; by sequence model)
- Mastigocladus laminosus (Fischerella sp.): petC, Cytochrome b6-f complex iron-sulfur subunit (P83794)
- Microcystis aeruginosa (strain NIES-843 / IAM M-2473): petC, Cytochrome b6-f complex iron-sulfur subunit (B0JXB7; by sequence model)
- Nicotiana tabacum (Common tobacco): petC1, Cytochrome b6-f complex iron-sulfur subunit 1, chloroplastic (P30361); petC2, Cytochrome b6-f complex iron-sulfur subunit 2, chloroplastic (Q02585)
- Nostoc punctiforme (strain ATCC 29133 / PCC 73102): petC, Cytochrome b6-f complex iron-sulfur subunit (B2J3K2; by sequence model)
- Nostoc sp. (strain PCC 7120 / SAG 25.82 / UTEX 2576): petC3, Cytochrome b6-f complex iron-sulfur subunit 3 (P70758; by sequence model); petC2, Cytochrome b6-f complex iron-sulfur subunit 2 (Q93SW8; by sequence model); petC1, Cytochrome b6-f complex iron-sulfur subunit 1 (Q93SX0; by sequence model)
- Oryza sativa subsp. japonica (Rice): petC, Cytochrome b6-f complex iron-sulfur subunit, chloroplastic (Q69S39)
- Parasynechococcus marenigrum (strain WH8102): petC, Cytochrome b6-f complex iron-sulfur subunit (Q7U566; by sequence model)
- Picosynechococcus sp. (strain ATCC 27264 / PCC 7002 / PR-6) (Agmenellum quadruplicatum): petC, Cytochrome b6-f complex iron-sulfur subunit (P26292; by sequence model)
- Pisum sativum (Garden pea) (Lathyrus oleraceus): petC, Cytochrome b6-f complex iron-sulfur subunit, chloroplastic (P26291)
- Prochlorococcus marinus (strain AS9601): petC, Cytochrome b6-f complex iron-sulfur subunit (A2BPU5; by sequence model)
- Prochlorococcus marinus (strain MIT 9211): petC, Cytochrome b6-f complex iron-sulfur subunit (A9BE84; by sequence model)
- Prochlorococcus marinus (strain MIT 9215): petC, Cytochrome b6-f complex iron-sulfur subunit (A8G3H7; by sequence model)
- Prochlorococcus marinus (strain MIT 9301): petC, Cytochrome b6-f complex iron-sulfur subunit (A3PBI5; by sequence model)
- Prochlorococcus marinus (strain MIT 9303): petC, Cytochrome b6-f complex iron-sulfur subunit (A2C7F6; by sequence model)
- Prochlorococcus marinus (strain MIT 9312): petC, Cytochrome b6-f complex iron-sulfur subunit (Q31C72; by sequence model)
- Prochlorococcus marinus (strain MIT 9313): petC, Cytochrome b6-f complex iron-sulfur subunit (Q7V654; by sequence model)
- Prochlorococcus marinus (strain MIT 9515): petC, Cytochrome b6-f complex iron-sulfur subunit (A2BVC4; by sequence model)
- Prochlorococcus marinus (strain NATL1A): petC, Cytochrome b6-f complex iron-sulfur subunit (A2C0R9; by sequence model)
- Prochlorococcus marinus (strain NATL2A): petC, Cytochrome b6-f complex iron-sulfur subunit (Q46GW1; by sequence model)
- Prochlorococcus marinus (strain SARG / CCMP1375 / SS120): petC, Cytochrome b6-f complex iron-sulfur subunit (Q7VDC0; by sequence model)
- Prochlorococcus marinus subsp. pastoris (strain CCMP1986 / NIES-2087 / MED4): petC, Cytochrome b6-f complex iron-sulfur subunit (Q7V2L4; by sequence model)
- Solanum tuberosum (Potato): petC, Cytochrome b6-f complex iron-sulfur subunit, chloroplastic (Q69GY7)
- Spinacia oleracea (Spinach): petC, Cytochrome b6-f complex iron-sulfur subunit, chloroplastic (P08980)
- Synechococcus elongatus: petC, Cytochrome b6-f complex iron-sulfur subunit (P0C8N7; by sequence model)
- Synechococcus elongatus (strain ATCC 33912 / PCC 7942 / FACHB-805) (Anacystis nidulans R2): petC, Cytochrome b6-f complex iron-sulfur subunit (Q31NV7; by sequence model)
- Synechococcus sp. (strain ATCC 27144 / PCC 6301 / SAUG 1402/1) (Anacystis nidulans): petC, Cytochrome b6-f complex iron-sulfur subunit (Q5N5B0; by sequence model)
- Synechococcus sp. (strain CC9311): petC, Cytochrome b6-f complex iron-sulfur subunit (Q0I872; by sequence model)
- Synechococcus sp. (strain CC9605): petC, Cytochrome b6-f complex iron-sulfur subunit (Q3ALY0; by sequence model)
- Synechococcus sp. (strain CC9902): petC, Cytochrome b6-f complex iron-sulfur subunit (Q3AWL7; by sequence model)
- Synechococcus sp. (strain JA-2-3B'a(2-13)) (Cyanobacteria bacterium Yellowstone B-Prime): petC, Cytochrome b6-f complex iron-sulfur subunit (Q2JL39; by sequence model)
- Synechococcus sp. (strain JA-3-3Ab) (Cyanobacteria bacterium Yellowstone A-Prime): petC, Cytochrome b6-f complex iron-sulfur subunit (Q2JUP1; by sequence model)
- Synechococcus sp. (strain RCC307): petC, Cytochrome b6-f complex iron-sulfur subunit (A5GRU8; by sequence model)
- Synechococcus sp. (strain WH7803): petC, Cytochrome b6-f complex iron-sulfur subunit (A5GMW1; by sequence model)
- Synechocystis sp. (strain ATCC 27184 / PCC 6803 / Kazusa): petC1, Cytochrome b6-f complex iron-sulfur subunit 1 (P26290; curator inference; PMID:15262969); petC2, Cytochrome b6-f complex iron-sulfur subunit 2 (P74714; curator inference; PMID:15262969)
- Thermosynechococcus vestitus (strain NIES-2133 / IAM M-273 / BP-1): petC, Cytochrome b6-f complex iron-sulfur subunit (P0C8N8; by sequence model)
- Trichodesmium erythraeum (strain IMS101): petC, Cytochrome b6-f complex iron-sulfur subunit (Q114L6; by sequence model)
- Trichormus variabilis (strain ATCC 29413 / PCC 7937) (Anabaena variabilis): petC2, Cytochrome b6-f complex iron-sulfur subunit 2 (Q93SW6; by sequence model); petC, Cytochrome b6-f complex iron-sulfur subunit 1 (Q9L3P9; by sequence model)
- Triticum aestivum (Wheat): petC, Cytochrome b6-f complex iron-sulfur subunit, chloroplastic (Q7X9A6)
- Volvox carteri (Green alga): petC, Cytochrome b6-f complex iron-sulfur subunit, chloroplastic (Q9SBN3)

Literature: PMID:16787635, PMID:6269845
